Regulog: Cpin_4810 - Sphingobacteria
Species: Sphingobacteria
Database: RegPrecise 3
Biological process: Metabolite transport
Regulator family: GntR/MocR
Regulator type: Transcription factor
Genomes: Microscilla marina ATCC 23134 (1 genes); Dyadobacter fermentans DSM 18053 (5 genes); Pedobacter heparinus DSM 2366 (2 genes); Chitinophaga pinensis DSM 2588 (3 genes)
Most common sites: AACTGATAT-(22)-CTCTGTTTT, CTCTGTTTT-(22)-TTGTGTAAT, AACTGCTAT-(21)-ATCTGCTAT, AGCTGTTCT-(21)-ATCTGTTAT, ATCTGTTAT-(21)-ATCTGTTTT, ATCTGTACC-(21)-ATCTGTATA

Regulated gene orthologs, most conserved first:
- PF00282 (Pyridoxal-dependent decarboxylase): 3 of 4 genomes (M23134_05127, Dfer_1181, Cpin_2925)
- PF00892 (Permeases of the drug/metabolite transporter (DMT) superfamily): 2 of 4 genomes (Dfer_1183, Cpin_2926)
- COG1893 (Ketopantoate reductase ApbA/PanE domain protein): 1 of 4 genomes (Dfer_0751)
- COG1028 (short-chain dehydrogenase/reductase SDR): 1 of 4 genomes (Dfer_0752)
- PF07609 (hypothetical protein): 1 of 4 genomes (Dfer_1182)
- Cpin_4810 (Transcriptional regulator, GntR family): 1 of 4 genomes (Phep_3795)
- PF00583 (GCN5-related N-acetyltransferase domain): 1 of 4 genomes (Cpin_4809)
